A KEGG module

## Required orthologs, block by block
Step 1: cytolethal distending toxin subunit B (cdtB, K11014)
Step 2: pertussis toxin subunit 1 (ptxA, artA, K11023)
Step 3: subtilase cytotoxin, subunit B (subB, artB, K19298)
Step 4: typhoid toxin secretion A (ttsA, K22918)

## Logical definition
K11014 K11023 K19298 K22918

## Organisms with the complete set
7 genomes: Bacteria 7
Including Salmonella enterica subsp. enterica serovar Typhi CT18, Salmonella enterica subsp. enterica serovar Typhi Ty2, Salmonella enterica subsp. enterica serovar Typhi Ty21a, Salmonella enterica subsp. enterica serovar Paratyphi A ATCC9150, Salmonella enterica subsp. enterica serovar Paratyphi A AKU12601, Salmonella enterica subsp. enterica serovar Javiana

This module is Salmonella enterica pathogenicity signature, typhoid toxin.
KEGG module M00856
Class: Signature modules > Gene set > Pathogenicity

## References
Galan JE. Typhoid toxin provides a window into typhoid fever and the biology of Salmonella Typhi. Proc Natl Acad Sci U S A 113:6338-44 (2016) doi:10.1073/pnas.1606335113
Johnson R et al. Typhoidal Salmonella: Distinctive virulence factors and pathogenesis. Cell Microbiol 20:e12939 (2018) doi:10.1111/cmi.12939
